MNXR150493: bacteriochlorophyllide d C-20 methyltransferase

Reaction: S-adenosyl-L-homocysteine (MNXM1102167) + H(+) (MNXM1) + a bacteriochlorophyllide c (MNXM726552) = S-adenosyl-L-methionine (MNXM1363767) + a 3-(1-hydroxyethyl) chlorophyllide d (MNXM740731)
Mass and charge balanced.
Compounds:
- S-adenosyl-L-homocysteine (MNXM1102167; chebi:57856), C14H20N6O5S, charge 0, SMILES NC1=NC=NC2=C1N=CN2[C@@H]1O[C@H](CSCC[C@H]([NH3+])C(=O)[O-])[C@@H](O)[C@H]1O
- H(+) (MNXM1; mnx:PROTON), H, charge 1, SMILES [H+]
- a bacteriochlorophyllide c (MNXM726552; metacycM:CPD-18867), C34H31MgN4O4*3, charge -2, SMILES [*]CC1=C2C(=O)[CH-]C3=C2N2C1=CC1=N4C(=CC5=C(C(C)O)C(C)=C6C(C)=C7[C@@H](C)[C@H](CCC(=O)[O-])C3=N7~[Mg]2~4N56)C(C)=C1CC([*])[*]
- S-adenosyl-L-methionine (MNXM1363767; chebi:59789), C15H23N6O5S, charge 1, SMILES C[S+](CC[C@H]([NH3+])C(=O)[O-])C[C@H]1O[C@@H](N2C=NC3=C2N=CN=C3N)[C@H](O)[C@@H]1O
- a 3-(1-hydroxyethyl) chlorophyllide d (MNXM740731; metacycM:CPD-18866), C33H29MgN4O4*3, charge -2, SMILES [*]CC1=C2C(=O)[CH-]C3=C2N2C1=CC1=N4C(=CC5=C(C(C)O)C(C)=C6C=C7[C@@H](C)[C@H](CCC(=O)[O-])C3=N7~[Mg]2~4N65)C(C)=C1CC([*])[*]
EC numbers: 2.1.1.333 (bacteriochlorophyllide d C-20 methyltransferase)

The same reaction in each source database:
- MetaCyc RXN-17449: S-adenosyl-L-methionine + a 3-(1-hydroxyethyl) chlorophyllide d => S-adenosyl-L-homocysteine + a bacteriochlorophyllide c + H+
